Molybdopterin biosynthesis in Caulobacter vibrioides (strain NA1000 / CB15N) (Caulobacter crescentus)

Class: Cofactor biosynthesis

Member: Cyclic pyranopterin monophosphate synthase, gene moaC (CCNA_00014), UniProt B8GWX1, EC 4.6.1.17
  (8S)-3',8-cyclo-7,8-dihydroguanosine 5'-triphosphate = cyclic pyranopterin phosphate + diphosphate [RHEA:49580]
  Function: Catalyzes the conversion of (8S)-3',8-cyclo-7,8-dihydroguanosine 5'-triphosphate to cyclic pyranopterin monophosphate (cPMP).
  Evidence for the pathway: by sequence model
